# pyrotinib
Type: synthetic organic, approved drug

Targets:
- epidermal growth factor receptor [EGFR] (inhibitor, irreversible inhibition; pIC50 7.9; human; PMID 28115222)
- erb-b2 receptor tyrosine kinase 2 [ERBB2] (inhibitor, irreversible inhibition; pIC50 7.4; human; PMID 28115222)